Organism: Debaryomyces hansenii (strain ATCC 36239 / CBS 767 / BCRC 21394 / JCM 1990 / NBRC 0083 / IGC 2968) (Yeast) (Torulaspora hansenii)

Member: Acyl-coenzyme A oxidase, gene POX1 (DEHA2D17248g), UniProt Q6BRD5, EC 1.3.3.6
  a 2,3-saturated acyl-CoA + O2 = a (2E)-enoyl-CoA + H2O2 [RHEA:38959]
  Cofactors: FAD
  Location: Peroxisome

Pathway: peroxisomal fatty acid beta-oxidation (lipid metabolism) in Debaryomyces hansenii (strain ATCC 36239 / CBS 767 / BCRC 21394 / JCM 1990 / NBRC 0083 / IGC 2968) (Yeast) (Torulaspora hansenii).
